Pathway figure: Hypothetical model summarizing the potential signaling pathway of nitric oxide (NO) involved in cold-inhibited C
Paper: Combined Cytological and Transcriptomic Analysis Reveals a Nitric Oxide Signaling Pathway Involved in Cold-Inhibited Camellia sinensis Pollen Tube Growth. Weidong Wang, et al. Front Plant Sci. 2016;7:456. PMC4830839, F11

Caption: Hypothetical model summarizing the potential signaling pathway of nitric oxide (NO) involved in cold-inhibited C. sinensis pollen tube growth. This simplified model was based on the pollen tube models proposed by Wang et al. (2009 and 2012), (Wudick and Feijó, ), and Domingos et al. (). Cold stress induces an increase in NO through the synergism of several pathways in C. sinensis pollen tubes, such as the accumulation of NOS-like activity and cytochrome P450 activity. Consequently, the cytoplasmic Ca2+ gradient was regulated largely by mediating the Ca2+ flux, which is dependent on various Ca2+ channels, such as CNGCs (cGMP-activated channels), GLRs and TPCs, and this subsequently triggered secondary and tertiary regulatory networks, including Ca2+ sensor and relay proteins, the MAPK cascade, ROS, actin, vesicles and pH signaling. In addition, Ca2+-dependent [pH]cyt acidification interacted with PMEs, leading to changes in the cell wall structure and component distribution. Furthermore, RAC signaling involved in the process of cold-induced NO inhibited C. sinensis pollen tube polarized growth by regulating the Ca2+ and ROS signaling pathways. Together, the complex signaling network dominated by NO mediates the cold-inhibited C. sinensis pollen tube growth. NOS, nitric oxide synthase; GC, guanylyl cyclase; PTPs, protein tyrosine phosphatases; cPTIO, 2-(4-carboxyphenyl)-4,4,5,5-tetramethylimidazoline-1-oxyl-3-oxide; PTKs, protein tyrosine kinases; CNGCs, cyclic nucleotide-gated ion channels; GLRs, glutamate receptor-like channels; CPK, calcium-dependent protein kinase; NOX, NADPH oxidase; ROS, reactive oxygen species; ADF, actin-depolymerizing factor; PME, pectin methylesterase; RACs, Rac-like GTP-binding proteins.
